Potassium
Xenopus laevis, Comparative Toxicogenomics Database, MeSH D011188

Interactions in context:
- [beta-apocarotenoid-14',13'-dioxygenase results in increased activity of ADORA1 protein] promotes the reaction [[KCNJ3 protein co-treated with KCNJ6 protein] results in increased transport of Potassium] (PMID 12684268)
- Fluoxetine inhibits the reaction [[beta-apocarotenoid-14',13'-dioxygenase results in increased activity of ADORA1 protein] promotes the reaction [[KCNJ3 protein co-treated with KCNJ6 protein] results in increased transport of Potassium]] (PMID 12684268)
- SLC12A6 protein results in increased transport of Potassium (PMID 11443066)
